Sauraur_010100000654 regulon
Staphylococcus aureus subsp. aureus USA300_TCH1516, Abasy Atlas

Targets (18):
- USA300HOU_2667, intercellular adhesion protein D
- USA300HOU_2666, N-glycosyltransferase PgaC
- USA300HOU_2665, ica operon transcriptional regulator R
- Sauraur_010100006826, possible nitric oxide dioxygenase
- USA300HOU_1493, sensor histidine kinase SrrB
- Sauraur_010100004467, accessory gene regulator protein A
- USA300HOU_1494, response regulator SrrA
- USA300HOU_2669, intercellular adhesion protein C
- USA300HOU_2668, intercellular adhesion protein B
- USA300HOU_nc0020
- Sauraur_010100000654, response regulator protein
- Sauraur_010100014782, intercellular adhesion protein C
- Sauraur_010100014802, N-glycosyltransferase PgaC
- USA300HOU_0249, nitric oxide dioxygenase
- USA300HOU_2035, accessory gene regulator protein A
- Sauraur_010100014807, Ica operon transcriptional regulator R
- Sauraur_010100000649, staphylococcal respiratory response protein, SrrB
- Sauraur_010100014797, intercellular adhesion protein D
